Alpha-Glucosidase-catalyzed reactions (A, B, E, and F), conversion of AF under aqueous condition (C), combined reaction of GL and DG (D), and structure of ethyl Alpha-glucoside (G)
A Novel Metabolic Pathway for Glucose Production Mediated by α-Glucosidase-catalyzed Conversion of 1,5-Anhydrofructose. Young-Min Kim, et al. J Biol Chem. 2012 Jun 29;287(27):22441-22444. PMC3391117, F1

α-Glucosidase-catalyzed reactions (A, B, E, and F), conversion of AF under aqueous condition (C), combined reaction of GL and DG (D), and structure of ethyl α-glucoside (G). A, 31AG-catalyzed hydrolytic reaction on p-nitrophenyl 2-deoxyglucoside to form α-2dGlc and p-nitrophenol (pNP) (). B, 31AG-catalyzed trans-addition to GlcAL (, ). In water (R=H), 31AG produces α-2dGlc with newly formed axial proton (shown by italic boldfaced H). Alkyl alcohol (R=alkyl) is also used to form alkyl α-2-deoxyglucoside (). C, tautomerization of AF (–). D, GL produces 1,2-enol AF from starch followed by conversion to α-glucose with DG. E, α-glucosidase-catalyzed trans-addition on 1,2-enol AF. F, ANG-catalyzed 1-alcohoxy-2-hydro addition to 1,2-enol AF; G, the TLC-isolated product from an ANG-mediated reaction on AF and 80% ethanol was determined to be an ethyl α-glucoside by MS and NMR analyses.
